Relations of Homo sapiens LINC01097 in Comparative Toxicogenomics Database, through Pathway Commons

LINC01097 is affected by permethrin [PMID 37047231].